A KEGG ortholog group

## Functional classification
KEGG Orthology (KO) > Not Included in Pathway or Brite > Unclassified: metabolism > Enzymes with EC numbers
Enzymes > 2. Transferases > 2.1  Transferring one-carbon groups > 2.1.1  Methyltransferases > 2.1.1.169  this ortholog

This ortholog is tricetin 3',4',5'-O-trimethyltransferase.
KEGG ortholog K22439
Symbol: OMT
EC: 2.1.1.169

## References
Zhou JM et al. Sequential O-methylation of tricetin by a single gene product in wheat. Biochim Biophys Acta 1760:1115-24 (2006) doi:10.1016/j.bbagen.2006.02.008
Zhou JM et al. Biochemical characterization of a putative wheat caffeic acid O-methyltransferase. Plant Physiol Biochem 47:322-6 (2009) doi:10.1016/j.plaphy.2008.11.011
